8-Amino-7-oxononanoate (cpd00800) in ModelSEED biochemistry

formula C9H17NO3, charge 0, mass 187.0; SMILES C[C@H]([NH3+])C(=O)CCCCCC(=O)[O-]; InChIKey GUAHPAJOXVYFON-ZETCQYMHSA-N

Synonyms: (8S)-8-amino-7-oxononanoate; (S)-8-amino-7-oxononanoate; 7-KAP; 7-keto-8-aminopelargonate; 8-Amino-7-oxononanoic acid; KAPA

KEGG C01092; MetaCyc 8-AMINO-7-OXONONANOATE; ChEBI 149468; BiGG 8aonn

Formed in:
- L-Alanine + H+ + Pimeloyl-CoA <=> CoA + CO2 + 8-Amino-7-oxononanoate (rxn02297, EC 2.3.1.47)
- H+ [outside] + 8-Amino-7-oxononanoate [outside] <=> H+ [inside] + 8-Amino-7-oxononanoate [inside] (rxn09701)
- L-Alanine + H+ + Pimelyl-[acyl-carrier protein] <=> CO2 + 8-Amino-7-oxononanoate + ACP (rxn21864, EC 2.3.1.47)
- 8-Amino-7-oxononanoate [outside] <=> 8-Amino-7-oxononanoate [inside] (rxn38788)
- L-Alanine + H+ + 6-carboxyhexanoyl-[ACP] <=> CO2 + 8-Amino-7-oxononanoate + ACP (rxn51522)
Consumed in:
- S-Adenosyl-L-methionine + 8-Amino-7-oxononanoate <=> 7-8-Diaminononanoate + S-Adenosyl-4-methylthio-2-oxobutanoate (rxn02312, EC 2.6.1.62)
- L-Lysine + 8-Amino-7-oxononanoate <=> 7-8-Diaminononanoate + Allysine (rxn40439, EC 2.6.1.105)
- CO2 + 8-Amino-7-oxononanoate + L-lysyl-[protein] <=> 2 H+ + (7R,8S)-8-amino-7-(carboxyamino)nonanoate + (S)-2-amino-6-oxohexanoyl-[protein] (rxn55510)
- NADPH + H+ + 8-Amino-7-oxononanoate + L-lysyl-[protein] <=> H2O + NADP + N(6)-[(2S,3R)-2-amino-8-carboxyoctan-3-yl]-L-lysyl-[protein] (rxn55511)
- NADH + H+ + 8-Amino-7-oxononanoate + L-lysyl-[protein] <=> H2O + NAD + N(6)-[(2S,3R)-2-amino-8-carboxyoctan-3-yl]-L-lysyl-[protein] (rxn55513)
- H+ + 8-Amino-7-oxononanoate + NADH-P-OR-NOP + Protein-L-lysine <=> H2O + NAD-P-OR-NOP + N(6)-[(2S,3R)-2-amino-8-carboxyoctan-3-yl]-L-lysine residue (rxn58233)
- CO2 + 8-Amino-7-oxononanoate + Protein-L-lysine <=> 2 H+ + CPD-8649 + (7R,8S)-8-amino-7-(carboxyamino)nonanoate (rxn58779)